Pathway figure: Naturally occurring products that inhibit mTOR in BCSCs
Paper: The role of the mTOR pathway in breast cancer stem cells (BCSCs): mechanisms and therapeutic potentials. Chen Zhang, et al. Stem Cell Res Ther. 2025;16(NA). PMC11954216, F5
Text mining of the figure suggests these Homo sapiens genes: MTOR, PTEN, C3, ME3

Caption: Naturally occurring products that inhibit mTOR in BCSCs. This figure illustrates the inhibitory effects of various natural compounds on the mTOR pathway in breast cancer. Compounds like quercetin, C3 (combination of SRg3 and RRg3), ursolic acid, dioscin, sophoridine, pentadecanoic acid, matcha green tea (MGT), and decarboxymethyl oleuropein aglycone (DOA) derived from extra-virgin olive oil inhibit mTOR activity through modulation of upstream regulators, including PTEN and Akt. These compounds reduce cancer cell viability, proliferation, migration, invasion, and self-renewal of BCSCs by disrupting key processes such as glycolysis and DNA methylation, inducing apoptosis, and reducing mammosphere formation. Mechanistic pathways involve inhibition of the PI3K/Akt/mTOR axis, highlighting their potential as adjunctive or alternative therapies for breast cancer, particularly in aggressive subtypes like TNBC
